Pathway: protoheme biosynthesis
Organism: Geobacillus thermodenitrificans (strain NG80-2)

Class: Porphyrin-containing compound metabolism

Member: Coproheme decarboxylase, gene chdC (GTNG_3362), UniProt A4ITP5, EC 1.3.98.5
  Fe-coproporphyrin III + 2 H2O2 + 2 H(+) => heme b + 2 CO2 + 4 H2O [RHEA:56516]
  Fe-coproporphyrin III + H2O2 + H(+) => harderoheme III + CO2 + 2 H2O [RHEA:57940]
  harderoheme III + H2O2 + H(+) => heme b + CO2 + 2 H2O [RHEA:57944]
  Cofactors: Fe-coproporphyrin III
  Function: Involved in coproporphyrin-dependent heme b biosynthesis. Catalyzes the decarboxylation of Fe-coproporphyrin III (coproheme) to heme b (protoheme IX), the last step of the pathway. The reaction occurs in a stepwise manner with a three-propionate intermediate.
  Evidence for the pathway: by sequence model
Member: Coproporphyrin III ferrochelatase, gene cpfC (GTNG_0570), UniProt A4IKU8, EC 4.99.1.9
  coproporphyrin III + Fe(2+) => Fe-coproporphyrin III + 2 H(+) [RHEA:49572]
  Location: Cytoplasm
  Function: Involved in coproporphyrin-dependent heme b biosynthesis. Catalyzes the insertion of ferrous iron into coproporphyrin III to form Fe-coproporphyrin III.
  Evidence for the pathway: by sequence model
